alpha-naphthoflavone
Rattus, Comparative Toxicogenomics Database, MeSH C011512

Alpha-naphthoflavone results in decreased activity of protein:
- CASP3 (PMID 15710172)
